Demethylisoalangiside <=> Isoalangiside
KEGG reaction R05890

Equation
Demethylisoalangiside <=> Isoalangiside

Compounds
- Demethylisoalangiside (C11814, C24H29NO10)
- Isoalangiside (C11815, C25H31NO10)

Substrate-product pairs
- Demethylisoalangiside / Isoalangiside (RC00392)

Pathways
- Isoquinoline alkaloid biosynthesis (map00950)

Comment
- unclear reaction
